# PCDH signalling
Organism: Homo sapiens
Source: CellChatDB v2

Ligand -> receptor pairs (+ joins subunits):
PCDHA10 -> PCDHA10 (cell-cell contact; PMID 35253643, 32694982)
PCDHA11 -> PCDHA11 (cell-cell contact; PMID 35253643, 32694982)
PCDHA12 -> PCDHA12 (cell-cell contact; PMID 35253643, 32694982)
PCDHA13 -> PCDHA13 (cell-cell contact; PMID 35253643, 32694982)
PCDHA1 -> PCDHA1 (cell-cell contact; PMID 35253643, 32694982)
PCDHA2 -> PCDHA2 (cell-cell contact; PMID 35253643, 32694982)
PCDHA3 -> PCDHA3 (cell-cell contact; PMID 35253643, 32694982)
PCDHA4 -> PCDHA4 (cell-cell contact; PMID 35253643, 32694982)
PCDHA5 -> PCDHA5 (cell-cell contact; PMID 35253643, 32694982)
PCDHA6 -> PCDHA6 (cell-cell contact; PMID 35253643, 32694982)
PCDHA7 -> PCDHA7 (cell-cell contact; PMID 35253643, 32694982)
PCDHA8 -> PCDHA8 (cell-cell contact; PMID 35253643, 32694982)
PCDHA9 -> PCDHA9 (cell-cell contact; PMID 35253643, 32694982)
PCDHAC1 -> PCDHAC1 (cell-cell contact; PMID 35253643, 32694982)
PCDHAC2 -> PCDHAC2 (cell-cell contact; PMID 35253643, 32694982)
PCDHB1 -> PCDHB1 (cell-cell contact; PMID 35253643, 32694982)
PCDHB10 -> PCDHB10 (cell-cell contact; PMID 35253643, 32694982)
PCDHB11 -> PCDHB11 (cell-cell contact; PMID 35253643, 32694982)
PCDHB12 -> PCDHB12 (cell-cell contact; PMID 35253643, 32694982)
PCDHB13 -> PCDHB13 (cell-cell contact; PMID 35253643, 32694982)
PCDHB14 -> PCDHB14 (cell-cell contact; PMID 35253643, 32694982)
PCDHB15 -> PCDHB15 (cell-cell contact; PMID 35253643, 32694982)
PCDHB16 -> PCDHB16 (cell-cell contact; PMID 35253643, 32694982)
PCDHB2 -> PCDHB2 (cell-cell contact; PMID 35253643, 32694982)
PCDHB3 -> PCDHB3 (cell-cell contact; PMID 35253643, 32694982)
PCDHB4 -> PCDHB4 (cell-cell contact; PMID 35253643, 32694982)
PCDHB5 -> PCDHB5 (cell-cell contact; PMID 35253643, 32694982)
PCDHB6 -> PCDHB6 (cell-cell contact; PMID 35253643, 32694982)
PCDHB7 -> PCDHB7 (cell-cell contact; PMID 35253643, 32694982)
PCDHB8 -> PCDHB8 (cell-cell contact; PMID 35253643, 32694982)
PCDHB9 -> PCDHB9 (cell-cell contact; PMID 35253643, 32694982)
PCDHGA1 -> PCDHGA1 (cell-cell contact; PMID 35253643, 32694982)
PCDHGA10 -> PCDHGA10 (cell-cell contact; PMID 35253643, 32694982)
PCDHGA11 -> PCDHGA11 (cell-cell contact; PMID 35253643, 32694982)
PCDHGA12 -> PCDHGA12 (cell-cell contact; PMID 35253643, 32694982)
PCDHGA2 -> PCDHGA2 (cell-cell contact; PMID 35253643, 32694982)
PCDHGA3 -> PCDHGA3 (cell-cell contact; PMID 35253643, 32694982)
PCDHGA4 -> PCDHGA4 (cell-cell contact; PMID 35253643, 32694982)
PCDHGA5 -> PCDHGA5 (cell-cell contact; PMID 35253643, 32694982)
PCDHGA6 -> PCDHGA6 (cell-cell contact; PMID 35253643, 32694982)
PCDHGA7 -> PCDHGA7 (cell-cell contact; PMID 35253643, 32694982)
PCDHGA8 -> PCDHGA8 (cell-cell contact; PMID 35253643, 32694982)
PCDHGA9 -> PCDHGA9 (cell-cell contact; PMID 35253643, 32694982)
PCDHGB1 -> PCDHGB1 (cell-cell contact; PMID 35253643, 32694982)
PCDHGB2 -> PCDHGB2 (cell-cell contact; PMID 35253643, 32694982)
PCDHGB3 -> PCDHGB3 (cell-cell contact; PMID 35253643, 32694982)
PCDHGB4 -> PCDHGB4 (cell-cell contact; PMID 35253643, 32694982)
PCDHGB5 -> PCDHGB5 (cell-cell contact; PMID 35253643, 32694982)
PCDHGB6 -> PCDHGB6 (cell-cell contact; PMID 35253643, 32694982)
PCDHGB7 -> PCDHGB7 (cell-cell contact; PMID 35253643, 32694982)
PCDHGC3 -> PCDHGC3 (cell-cell contact; PMID 35253643, 32694982)
PCDHGC4 -> PCDHGC4 (cell-cell contact; PMID 35253643, 32694982)
PCDHGC5 -> PCDHGC5 (cell-cell contact; PMID 35253643, 32694982)

Ligand-side genes: PCDHA1 (Protocadherin alpha-1); PCDHA10 (Protocadherin alpha-10); PCDHA11 (Protocadherin alpha-11); PCDHA12 (Protocadherin alpha-12); PCDHA13 (Protocadherin alpha-13); PCDHA2 (Protocadherin alpha-2); PCDHA3 (Protocadherin alpha-3); PCDHA4 (Protocadherin alpha-4); PCDHA5 (Protocadherin alpha-5); PCDHA6 (Protocadherin alpha-6); PCDHA7 (Protocadherin alpha-7); PCDHA8 (Protocadherin alpha-8); PCDHA9 (Protocadherin alpha-9); PCDHAC1 (Protocadherin alpha-C1); PCDHAC2 (Protocadherin alpha-C2); PCDHB1 (Protocadherin beta-1); PCDHB10 (Protocadherin beta-10); PCDHB11 (Protocadherin beta-11); PCDHB12 (Protocadherin beta-12); PCDHB13 (Protocadherin beta-13); PCDHB14 (Protocadherin beta-14); PCDHB15 (Protocadherin beta-15); PCDHB16 (Protocadherin beta-16); PCDHB2 (Protocadherin beta-2); PCDHB3 (Protocadherin beta-3); PCDHB4 (Protocadherin beta-4); PCDHB5 (Protocadherin beta-5); PCDHB6 (Protocadherin beta-6); PCDHB7 (Protocadherin beta-7); PCDHB8 (Protocadherin beta-8); PCDHB9 (Protocadherin beta-9); PCDHGA1 (Protocadherin gamma-A1); PCDHGA10 (Protocadherin gamma-A10); PCDHGA11 (Protocadherin gamma-A11); PCDHGA12 (Protocadherin gamma-A12); PCDHGA2 (Protocadherin gamma-A2); PCDHGA3 (Protocadherin gamma-A3); PCDHGA4 (Protocadherin gamma-A4); PCDHGA5 (Protocadherin gamma-A5); PCDHGA6 (Protocadherin gamma-A6); PCDHGA7 (Protocadherin gamma-A7); PCDHGA8 (Protocadherin gamma-A8); PCDHGA9 (Protocadherin gamma-A9); PCDHGB1 (Protocadherin gamma-B1); PCDHGB2 (Protocadherin gamma-B2); PCDHGB3 (Protocadherin gamma-B3); PCDHGB4 (Protocadherin gamma-B4); PCDHGB5 (Protocadherin gamma-B5); PCDHGB6 (Protocadherin gamma-B6); PCDHGB7 (Protocadherin gamma-B7); PCDHGC3 (Protocadherin gamma-C3); PCDHGC4 (Protocadherin gamma-C4); PCDHGC5 (Protocadherin gamma-C5)
Receptor genes: PCDHA1 (Protocadherin alpha-1); PCDHA10 (Protocadherin alpha-10); PCDHA11 (Protocadherin alpha-11); PCDHA12 (Protocadherin alpha-12); PCDHA13 (Protocadherin alpha-13); PCDHA2 (Protocadherin alpha-2); PCDHA3 (Protocadherin alpha-3); PCDHA4 (Protocadherin alpha-4); PCDHA5 (Protocadherin alpha-5); PCDHA6 (Protocadherin alpha-6); PCDHA7 (Protocadherin alpha-7); PCDHA8 (Protocadherin alpha-8); PCDHA9 (Protocadherin alpha-9); PCDHAC1 (Protocadherin alpha-C1); PCDHAC2 (Protocadherin alpha-C2); PCDHB1 (Protocadherin beta-1); PCDHB10 (Protocadherin beta-10); PCDHB11 (Protocadherin beta-11); PCDHB12 (Protocadherin beta-12); PCDHB13 (Protocadherin beta-13); PCDHB14 (Protocadherin beta-14); PCDHB15 (Protocadherin beta-15); PCDHB16 (Protocadherin beta-16); PCDHB2 (Protocadherin beta-2); PCDHB3 (Protocadherin beta-3); PCDHB4 (Protocadherin beta-4); PCDHB5 (Protocadherin beta-5); PCDHB6 (Protocadherin beta-6); PCDHB7 (Protocadherin beta-7); PCDHB8 (Protocadherin beta-8); PCDHB9 (Protocadherin beta-9); PCDHGA1 (Protocadherin gamma-A1); PCDHGA10 (Protocadherin gamma-A10); PCDHGA11 (Protocadherin gamma-A11); PCDHGA12 (Protocadherin gamma-A12); PCDHGA2 (Protocadherin gamma-A2); PCDHGA3 (Protocadherin gamma-A3); PCDHGA4 (Protocadherin gamma-A4); PCDHGA5 (Protocadherin gamma-A5); PCDHGA6 (Protocadherin gamma-A6); PCDHGA7 (Protocadherin gamma-A7); PCDHGA8 (Protocadherin gamma-A8); PCDHGA9 (Protocadherin gamma-A9); PCDHGB1 (Protocadherin gamma-B1); PCDHGB2 (Protocadherin gamma-B2); PCDHGB3 (Protocadherin gamma-B3); PCDHGB4 (Protocadherin gamma-B4); PCDHGB5 (Protocadherin gamma-B5); PCDHGB6 (Protocadherin gamma-B6); PCDHGB7 (Protocadherin gamma-B7); PCDHGC3 (Protocadherin gamma-C3); PCDHGC4 (Protocadherin gamma-C4); PCDHGC5 (Protocadherin gamma-C5)